A compound

## Properties
  Formula: C30H44
  Exact mass: 404.3443
  Mol weight: 404.67

## Reactions
  4,4'-Diapophytofluene + FAD <=> this compound + FADH2 (R09744, EC 1.3.8.2)
  this compound + FAD <=> 4,4'-Diaponeurosporene + FADH2 (R09745, EC 1.3.8.2)

## Classification
  Lipids > PR  Prenol lipids > PR01 Isoprenoids > PR0106 C30 isoprenoids (triterpenes) > PR010601 Acyclic triterpenoids

Name of this compound: 4,4'-Diapo-zeta-carotene
KEGG compound C19841

## Cross-references
  PubChem: 135626308
  LIPIDMAPS: LMPR01070142
  KNApSAcK: C00023136
